methylquercetin biosynthesis

Organism: Arabidopsis thaliana
Source: AraCyc 15.0

Steps:
1. S-adenosyl-L-methionine + quercetin => H+ + isorhamnetin + S-adenosyl-L-homocysteine (EC 2.1.1.42; RXN-8262)
   enzyme: quercetin O-methyltransferase, encoded by AT4G26220.1; evidence: experimental, PMID 23416302
   enzyme: quercetin 3'-O-methyltransferase, encoded by AT4G26220.1; cofactors: Mg2+; evidence: experimental, PMID 23416302
   enzyme: flavonol 3'-O-methyltransferase, encoded by OMT1 (AT5G54160.1); inhibited by Ni2+, NiSO4, p-chloromercuribenzoate; evidence: experimental, PMID 9349713, 10700397. Note: The cDNA encoding the flavonol 3'-O-methyltransferase (AtOMT1) in Arabidopsis thaliana has been isolated and recombinant expressed in E. coli. The enzyme was highly active towards quercetin and myricetin, flavonols that bear vicinal B-ring hydroxyl groups, forming the corresponding 3'-O-methyl derivatives, i.e. isorhamnetin (3'-methoxy-quercetin) and 3'-methoxy-myricetin [PMID 10700397].
2. S-adenosyl-L-methionine + quercetin => H+ + S-adenosyl-L-homocysteine + 3-O-methylquercetin (EC 2.1.1.76; QUERCETIN-3-O-METHYLTRANSFERASE-RXN)
   enzyme: quercetin 3-O-methyl transferase, encoded by OMT1 (AT5G54160.1); evidence: experimental, PMID 10700397

Genes (2): AT4G26220, OMT1

Identifier: PWY-6064
Pathway class: Flavonol Biosynthesis
Linked pathways: quercetin -> flavonol biosynthesis
Evidence: experimental
References: PMID 3994393, 3994394

Summary:
Flavonoids constitute an important group of plant secondary metabolite. Over 10,000 flavonoids have been described in the literature [PMID 17587669]. Flavonoids are known for their diverse bioactivities such as antioxidants, plant defense agent, anticancer agent etc. The structural diversity of flavonoids is attributed to acylation, glycosylation and methylation of their hydroxyl groups. O-Methylation of flavonoids results in a reduction of their reactivity and an increase in antimicrobial activity, whereas glycosylation increases their solubility and stability [PMID 18817819]. O-Methylation of flavonoids is catalyzed by O-methyltransferases (OMTs). They transfer the methyl group from S-adenosyl-l-methionine to specific hydroxyl groups of flavonoids. Plant OMTs are highly regioselective, i. e. they transfer the methyl group to a specific hydroxyl group in flavonoid [PMID 18817819].
